Pathway figure: Metabolites as drivers and targets in rheumatoid arthritis
Paper: Metabolites as drivers and targets in rheumatoid arthritis. Megan M Hanlon, et al. Clin Exp Immunol. 2022 May;208(2):167-180. PMC9188347, F1
Candidate Homo sapiens genes, from OCR of the figure and alias matching: HK2, G6PD, LDHA, ACOD1

Caption: Overview of the main metabolic pathways: Glucose enters the cell via glucose transporters and enters the glycolytic pathway. Hexokinase 2 (HK2) converts glucose into Glucose 6-phosphate dehydrogenase (G6PD). Glycolysis generates pyruvate from glucose with the help of Pyruvate Kinase M2 (PKM2). This process generates energy in the form of adenosine tri-phosphate (ATP). Pyruvate is then either converted to lactate and secreted out of the cell or decarboxylated by pyruvate dehydrogenase (PDH) and converted to Acetyl CoA which enters the Tricarboxylic Acid (TCA) cycle. The TCA cycle generates NADH, FADH2 to feed into the Electron Transport Chain (ETC), which produces 36 molecules of ATP. Glycolysis also feeds into the Pentose Phosphate Pathway (PPP) at the level of G6PD to produce ribose, NADPH, and amino acids. Amino acid metabolism can also feed into the TCA cycle to drive ATP production by the ETC, amino acids such as Glutamine can have further downstream effects. TCA intermediate citrate drives fatty acid synthesis while fatty acid oxidation drives TCA cycle further by generating Acetyl CoA. Citrate and Succinate can act as ‘immunometabolites’. Citrate can also be converted to Itaconate via the enzymatic activity of IRG1 (ACOD1). This figure was created using biorender.com.
